Relations of Homo sapiens GRM2 in Comparative Toxicogenomics Database, through Pathway Commons
This database curates links between chemicals and genes. Its gene-to-gene pairs are inferred by rule, often only because both genes are linked to the same chemical, so the cited papers may not show a direct effect.

GRM2 is affected by Arsenic [PMID 25304211]; CGP 52608 [PMID 28238834]; N-acetyl-L-cysteine [PMID 19136971]; acrylamide [PMID 32763439]; aflatoxin B1 [PMID 22100608]; amiodarone [PMID 19774075]; aristolochic acid A [PMID 33212167]; benzo[a]pyrene [PMID 27901495]; carbamazepine [PMID 25979313]; entinostat [PMID 27188386]; ethylparaben [PMID 37690743]; fonofos [PMID 22847954]; methylisothiazolinone [PMID 31629900]; parathion [PMID 22847954]; permethrin [PMID 37047231]; rotenone [PMID 29955902]; terbufos [PMID 22847954]; triclosan [PMID 30510588].
GRM2 is in a complex with RORA.